Selenocysteinyl-tRNA(Sec) biosynthesis in Erythrobacter litoralis (strain HTCC2594)

Class: Aminoacyl-tRNA biosynthesis

Sub-pathway: L-seryl-tRNA(Sec) from L-serine and tRNA(Sec)
Step 1 of 1: Serine--tRNA ligase, gene serS (ELI_00610), UniProt Q2NDM7, EC 6.1.1.11
  tRNA(Ser) + L-serine + ATP = L-seryl-tRNA(Ser) + AMP + diphosphate + H(+) [RHEA:12292]
  tRNA(Sec) + L-serine + ATP = L-seryl-tRNA(Sec) + AMP + diphosphate + H(+) [RHEA:42580]
  Location: Cytoplasm
  Function: Catalyzes the attachment of serine to tRNA(Ser). Is also able to aminoacylate tRNA(Sec) with serine, to form the misacylated tRNA L-seryl-tRNA(Sec), which will be further converted into selenocysteinyl-tRNA(Sec).
  Evidence for the pathway: by sequence model
